UMP biosynthesis I

Organism: Saccharomyces cerevisiae S288C
Source: YeastPathways SGD 22.5

Identifier: PWY-5686-1
Synonyms: uridine-5'-phosphate biosynthesis I; de novo biosynthesis of uridine-5'-phosphate I; de novo biosynthesis of uridine-5'-monophosphate I
Pathway class: UMP Biosynthesis
Part of: superpathway of pyrimidine ribonucleotides de novo biosynthesis; superpathway of histidine, purine, and pyrimidine biosynthesis
Linked pathways: L-glutamine -> L-glutamine biosynthesis I; L-aspartate -> L-aspartate biosynthesis; UMP -> UTP and CTP de novo biosynthesis; 5-phospho-α-D-ribose 1-diphosphate -> PRPP Biosynthesis

Reaction steps:
1. 2 ATP + L-glutamine + hydrogencarbonate + H2O => L-glutamate + carbamoyl phosphate + 2 ADP + phosphate + 2 H+ (EC 6.3.5.5; CARBPSYN-RXN)
   enzyme: carbamoyl-phosphate synthetase, gene not recorded (protein CPX-579); evidence: PMID 8626695
   enzyme: carbamoyl phosphate synthase, encoded by URA2 (YJL130C); inhibited by UTP (allosteric); evidence: experimental, PMID 9489999
2. L-aspartate + carbamoyl phosphate => H+ + N-carbamoyl-L-aspartate + phosphate (EC 2.1.3.2; ASPCARBTRANS-RXN)
   enzyme: aspartate carbamoyltransferase, encoded by URA2 (YJL130C); activated by UTP (allosteric); evidence: experimental, PMID 9489999
3. H+ + N-carbamoyl-L-aspartate => (S)-dihydroorotate + H2O (EC 3.5.2.3; DIHYDROOROT-RXN)
   enzyme: dihydrooratase, encoded by URA4 (YLR420W); evidence: experimental, PMID 2897615
4. (S)-dihydroorotate + fumarate => orotate + succinate (EC 1.3.98.1; RXN-9929)
   enzyme: dihydroorotate dehydrogenase, encoded by URA1 (YKL216W); Km fumarate 115 µM, (S)-dihydroorotate 16 µM; evidence: experimental, PMID 17617217, 10871048
5. 5-phospho-α-D-ribose 1-diphosphate + orotate => orotidine 5'-phosphate + diphosphate (EC 2.4.2.10; OROPRIBTRANS-RXN)
   enzyme: orotate phosphoribosyltransferase, encoded by URA5 (YML106W); evidence: experimental, PMID 2651891
   enzyme: orotate phosphoribosyltransferase, encoded by URA10 (YMR271C); evidence: experimental, PMID 2182197
6. H+ + orotidine 5'-phosphate => CO2 + UMP (EC 4.1.1.23; OROTPDECARB-RXN)
   enzyme: orotidine-5'-phosphate decarboxylase, encoded by URA3 (YEL021W); inhibited by 1-(5'-phospho-β-D-ribofuranosyl)barbiturate; Km orotidine 5'-phosphate 0.7 µM; evidence: experimental, PMID 370827

Genes (6): URA2, URA4, URA1, URA5, URA10, URA3
